# Apela
Organism: Rattus norvegicus
Protein name: Apelin receptor early endogenous ligand

Receptors in cell-cell communication lists:
1. Aplnr (Apelin receptor): listed by ConnectomeDB2025; PMID 25639753, 26611206, 28137936